Caption: Therapeutic targets in the HH signaling pathway. Hedgehog ligands bind to Patched on the surface of target cells, relieving Patched-mediated inhibition of Smoothened. Activated Smoothened leads to activation of the Gli family of transcription factor, which promotes the expression of target genes. PTCH: Patched, SMO: smoothened, GLI1: Glioma-associated oncogene homolog 1.
Paper: Informed by Cancer Stem Cells of Solid Tumors: Advances in Treatments Targeting Tumor-Promoting Factors and Pathways. Maya R. MacLean, et al. Int J Mol Sci. 2024 Apr;25(7):4102. PMC11012648, F4
Pathway figure: Informed by Cancer Stem Cells of Solid Tumors: Advances in Treatments Targeting Tumor-Promoting Factors and Pathways
